Sodium perborate monohydrate (USAN)
KEGG drug D07066

[Properties]
  Formula: BO3. Na. H2O
  Exact mass: 99.9944
  Mol weight: 99.82

[Efficacy]
  Antiseptic

[Classification]
  Anatomical Therapeutic Chemical (ATC) classification > A ALIMENTARY TRACT AND METABOLISM > A01 STOMATOLOGICAL PREPARATIONS > A01A STOMATOLOGICAL PREPARATIONS > A01AB Antiinfectives and antiseptics for local oral treatment > A01AB19 Sodium perborate

[Comment]
  ATC code: A01AB19

[Cross-references]
  CAS: 10332-33-9
  PubChem: 51091408
